# (GalNAc)1 (GlcNAc)1 (Ser/Thr)1
KEGG glycan G00028

[Properties]
Mass: 406.4 (Ser/Thr)
Composition: (GalNAc)1 (GlcNAc)1 (Ser/Thr)1

[Pathways]
Mucin type O-glycan biosynthesis (map00512)
Metabolic pathways (map01100)

[Modules]
O-glycan biosynthesis, mucin type core (M00056)

[Comment]
Same as: C01306

[Cross-references]
GlyTouCan: G00035MO
JCGGDB: JCGG-STR025794
